Cdh15 (MGI:MGI:106672)
Organism: Mus musculus
Type: Gene Ontology causal activity model

Annotated activities:
- Cdh15 has protein binding; input Arvcf [physical interaction: PMID 11058098]
Other statements:
- Cdh15 (located in caveola (part of skeletal muscle tissue; part of myotube)) [direct assay: PMID 14517320]
- Cdh15 (located in neuromuscular junction (part of gastrocnemius muscle)) [direct assay: PMID 8921257]